Rel
Organism: Homo sapiens
Source: Lambert2018, binding domain

Members (10):
- NFAT5, NFATC1, NFATC2, NFATC3, NFATC4, NFKB1, NFKB2, REL, RELA, RELB